Resistance of ERBB2 KD mutants to neratinib

Organism: Homo sapiens
Source: Reactome R-HSA-9665246

Parent pathway: Drug resistance in ERBB2 KD mutants

This pathway describes resistance of ERBB2 KD mutants to tyrosine kinase inhibitor neratinib (Hanker et al. 2017).
PMID: 28274957

Steps:

Step 1. Resistant ERBB2 KD mutants do not bind neratinib
The following ERBB2 KD mutants are resistant to neratinib (HKI-272):
ERBB2 T798I (Hanker et al. 2017);
ERBB2 T798M (Hanker et al. 2017);
Failed reaction: it does not take place, and no products form. Normal inputs: ERBB2 KD mutants (neratinib resistant):ERBIN:HSP90:CDC37 [plasma membrane] + HKI-272 [cytosol]
Where:
  ERBB2 KD mutants (neratinib resistant):ERBIN:HSP90:CDC37 = complex of HSP90, ERBB2 KD mutants (neratinib resistant), CDC37 homodimer, ERBIN
  HSP90 = complex of 2 HSP90AA1(2-732)
  ERBB2 KD mutants (neratinib resistant) = any of ERBB2 T798I, ERBB2 T798M
  CDC37 homodimer = complex of 2 CDC37
  HKI-272 = neratinib [Guide to Pharmacology:5686]
PMID: 28274957

Participating genes (4): CDC37, ERBB2, ERBIN, HSP90AA1